Ligand: DHEA (made or released through UBASH3B)
Organism: Homo sapiens

Receptors in cell-cell communication lists:
- ESR1 (Estrogen receptor): listed by CellChatDB v2; DHEA signalling; non-protein signaling
- NR1I2 (Nuclear receptor subfamily 1 group I member 2): listed by CellChatDB v2; DHEA signalling; non-protein signaling
- PPARA (Peroxisome proliferator-activated receptor alpha): listed by CellChatDB v2; DHEA signalling; non-protein signaling; PMID 18079279